dimethylsulfoniopropanoate degradation II (cleavage) (MetaCyc pathway; reactions matched in BKMS-react)

1. dimethylsulfoniopropanoate + acetyl-CoA + H2O = 3-hydroxypropanoyl-CoA + acetate + dimethyl sulfide + H+
   enzyme:  (EC 2.3.1)
   note: natural substrates
   ids: MetaCyc RXN-9760
Gene names in square brackets are Swiss-Prot proteins with that EC number.